MNXR146106: Prephenate dehydrogenase NADP

Reaction: CO2 + 3-(4-hydroxyphenyl)pyruvate + NADPH = NADP(+) + prephenate
Mass and charge balanced.
EC numbers: 1.3.1.13 (prephenate dehydrogenase (NADP(+))); 1.3.1.78 (arogenate dehydrogenase (NADP(+)))

The same reaction in each source database:
- BiGG PPND2 (Prephenate dehydrogenase NADP): 3-(4-Hydroxyphenyl)pyruvate + CO2 CO2 + Nicotinamide adenine dinucleotide phosphate - reduced = Nicotinamide adenine dinucleotide phosphate + Prephenate
- KEGG R01730 (prephenate:NADP+ oxidoreductase(decarboxylating)): Prephenate + NADP+ <=> 3-(4-Hydroxyphenyl)pyruvate + CO2 + NADPH + H+
- MetaCyc PREPHENATE-DEHYDROGENASE-NADP+-RXN: prephenate + NADP+ => 3-(4-hydroxyphenyl)pyruvate + CO2 + NADPH
- Rhea 21640: prephenate + NADP(+) = 3-(4-hydroxyphenyl)pyruvate + CO2 + NADPH
- SABIO-RK 1840: NADP+ + Prephenate = H+ + NADPH + CO2 + 3-(4-Hydroxyphenyl)pyruvate
- ModelSEED rxn01269 (Prephenate:NADP+ oxidoreductase(decarboxylating); Prephenate dehydrogenase (NADP+); Prephenate dehydrogenase [NADP+]; R01730; prephenate (nicotinamide adenine dinucleotide phosphate) dehydrogenase; prephenate dehydrogenase; prephenate dehydrogenase (NADP); prephenate dehydrogenase (NADP+); prephenate:NADP+ oxidoreductase (decarboxylating)): NADP + Prephenate = NADPH + CO2 + p-hydroxyphenylpyruvate
- ModelSEED rxn31750 (Prephenate dehydrogenase (NADP+); Prephenate dehydrogenase [NADP+]; Prephenate:NADP+ oxidoreductase(decarboxylating); prephenate (nicotinamide adenine dinucleotide phosphate) dehydrogenase; prephenate dehydrogenase; prephenate dehydrogenase (NADP); prephenate dehydrogenase (NADP+); prephenate:NADP+ oxidoreductase (decarboxylating); rxn529_p): NADP + Prephenate = NADPH + CO2 + p-hydroxyphenylpyruvate
- VMH PPND2: Nicotinamide adenine dinucleotide phosphate + Prephenate => Nicotinamide adenine dinucleotide phosphate - reduced + Carbon dioxide + 3-(4-hydroxyphenyl)pyruvate
